MNXR157068: Exchange of ProLysPro

Reaction: Prolyl-Lysyl-Proline (MNXM744859) [side 1] = Prolyl-Lysyl-Proline (MNXM744859) [side 2]
Mass and charge balanced. Transport between compartments.
Compounds:
- Prolyl-Lysyl-Proline (MNXM744859; biggM:prolyspro), C16H29N4O4, charge 1, SMILES [NH3+]CCCC[C@H](NC(=O)C1CCCN1)C(=O)N1CCC[C@H]1C(=O)O

The same reaction in each source database:
- BiGG EX_prolyspro_e (Exchange of ProLysPro): Prolyl-Lysyl-Proline [model boundary] = Prolyl-Lysyl-Proline [extracellular]
